Genome polyprotein (UniProt P30026, HMDBP14269)

Organism: Dengue virus 2 China/D2-04
Specific function: Plays a role in virus budding by binding to the cell membrane and gathering the viral RNA into a nucleocapsid that forms the core of a mature virus particle. During virus entry, may induce genome penetration into the host cytoplasm after hemifusion induced by the surface proteins. Can migrate to the cell nucleus where it modulates host functions. Overcomes the anti-viral effects of host EXOC1 by sequestering and degrading the latter through the proteasome degradation pathway.Inhibits RNA silencing by interfering with host Dicer.Prevents premature fusion activity of envelope proteins in trans-Golgi by binding to envelope protein E at pH6.0. After virion release in extracellular space, gets dissociated from E dimers.Acts as a chaperone for envelope protein E during intracellular virion assembly by masking and inactivating envelope protein E fusion peptide. prM is the only viral peptide matured by host furin in the trans-Golgi network probably to avoid catastrophic activation of the viral fusion activity in acidic GolGi compartment prior to virion release. prM-E cleavage is inefficient, and many virions are only partially matured. These uncleaved prM would play a role in immune evasion.May play a role in virus budding. Exerts cytotoxic effects by activating a mitochondrial apoptotic pathway through M ectodomain. May display a viroporin activity.Binds to host cell surface receptor and mediates fusion between viral and cellular membranes. Envelope protein is synthesized in the endoplasmic reticulum in the form of heterodimer with protein prM. They play a role in virion budding in the ER, and the newly formed immature particle is covered with 60 spikes composed of heterodimer between precursor prM and envelope protein E. The virion is transported to the Golgi apparatus where the low pH causes dissociation of PrM-E heterodimers and formation of E homodimers. prM-E cleavage is inefficient, and many virions are only partially matured. These uncleaved prM would play a role in immune evasion.Involved in immune evasion, pathogenesis and viral replication. Once cleaved off the polyprotein, is targeted to three destinations: the viral replication cycle, the plasma membrane and the extracellular compartment. Essential for viral replication. Required for formation of the replication complex and recruitment of other non-structural proteins to the ER-derived membrane structures. Excreted as a hexameric lipoparticle that plays a role against host immune response. Antagonizing the complement function. Binds to the host macrophages and dendritic cells. Inhibits signal transduction originating from Toll-like receptor 3 (TLR3).Disrupts the host endothelial glycocalyx layer of host pulmonary microvascular endothelial cells, inducing degradation of sialic acid and shedding of heparan sulfate proteoglycans. NS1 induces expression of sialidases, heparanase, and activates cathepsin L, which activates heparanase via enzymatic cleavage. These effects are probably linked to the endothelial hyperpermeability observed in severe dengue disease.
Domains: Flavi_capsid (PF01003), Flavi_glycop_C (PF02832), Flavi_glycoprot (PF00869), Flavi_M (PF01004), Flavi_NS1 (PF00948), Flavi_propep (PF01570)

Gene Ontology
Biological process: fusion of virus membrane with host endosome membrane; clathrin-dependent endocytosis of virus by host cell; virion attachment to host cell
Cellular component: host cell nucleus; host cell endoplasmic reticulum membrane; integral to membrane; virion membrane; viral envelope; host cell perinuclear region of cytoplasm; extracellular region; viral nucleocapsid
Molecular function: structural molecule activity; protein dimerization activity